SRPK1: innate immunity interactions
Curated in InnateDB. Organism: Homo sapiens.

- GRK5 physically associates with SRPK1 (physical association). pull down, epithelial cell, breast adenocarcinoma cell line, PMID 22952844